Organism: Saccharomyces cerevisiae S288C

Components:
1. RAD1 (DNA repair protein RAD1, UniProt P06777)
2. RAD10 (DNA repair protein RAD10, UniProt P06838)
3. SAW1 (Single-strand annealing weakened protein 1, UniProt P39735)

Evidence: physical interaction evidence used in manual assertion (ECO:0000353); intact:EBI-8871166
References: PMID 23299942, PMID 24565838

Complex: SAW1-RAD1-RAD10 endonuclease complex
Complex Portal accession: CPX-1363
Also called: Rad1/Rad10/Saw1 complex

Endonuclease, which cuts branched DNA structures at the transition between dsDNA and ssDNA. Required for the repair of double-stranded breaks flanked by direct repeat sequences (boxes) which can occur by single-strand annealing, if a 5-prime to 3-prime resection is allowed to progress past the repeats. The complementary single-stranded repeats can anneal, leaving heterologous flaps to be removed by the RAD1-RAD10 endonuclease catalyzing the 3-prime-non-homologous tail removal of the single-strand annealing recombination intermediates, before gap-filling and ligation completes the repair thereby deleting one of the repeats and the intervening sequence. SAW1 contributes to 3-prime tail removal as a mediator between a 3-prime DNA flap substrate and RAD1-RAD10.

Gene Ontology: endonuclease activity (GO:0004519); endonuclease complex (GO:1905348); 3'-flap-structured DNA binding (GO:0070337); double-strand break repair via single-strand annealing, removal of nonhomologous ends (GO:0000736); nucleus (GO:0005634)